D-inositol-3-phosphate glycosyltransferase
Rhea reaction RHEA:26188

Enzyme classification: EC 2.4.1.250, D-inositol-3-phosphate glycosyltransferase
Equation: 1D-myo-inositol 3-phosphate + UDP-N-acetyl-alpha-D-glucosamine = 1D-myo-inositol 2-acetamido-2-deoxy-alpha-D-glucopyranoside 3-phosphate + UDP + H(+)
Participants:
- 1D-myo-inositol 3-phosphate [1D-myo-inositol 3-phosphate(2−)]: CHEBI:58401; formula C6H11O9P, charge -2; SMILES O=P([O-])([O-])O[C@@H]1[C@@H](O)[C@H](O)[C@@H](O)[C@H](O)[C@@H]1O
- UDP-N-acetyl-alpha-D-glucosamine [UDP-N-acetyl-α-D-glucosamine(2−)]: CHEBI:57705; formula C17H25N3O17P2, charge -2; SMILES CC(=O)N[C@H]1[C@@H](OP(=O)([O-])OP(=O)([O-])OC[C@H]2O[C@@H](n3ccc(=O)[nH]c3=O)[C@H](O)[C@@H]2O)O[C@H](CO)[C@@H](O)[C@@H]1O
- 1D-myo-inositol 2-acetamido-2-deoxy-alpha-D-glucopyranoside 3-phosphate [1D-myo-inositol 2-acetamido-2-deoxy-α-D-glucopyranoside 3-phosphate(2−)]: CHEBI:58892; formula C14H24NO14P, charge -2; SMILES CC(=O)N[C@H]1[C@@H](O[C@@H]2[C@H](O)[C@H](OP(=O)([O-])[O-])[C@@H](O)[C@H](O)[C@H]2O)O[C@H](CO)[C@@H](O)[C@@H]1O
- UDP [UDP(3−)]: CHEBI:58223; formula C9H11N2O12P2, charge -3; SMILES O=c1ccn([C@@H]2O[C@H](COP(=O)([O-])OP(=O)([O-])[O-])[C@@H](O)[C@H]2O)c(=O)[nH]1
- H(+) [hydron]: CHEBI:15378; formula H, charge 1; SMILES [H+]
Reaction SMILES (left to right): O=P([O-])([O-])O[C@@H]1[C@@H](O)[C@H](O)[C@@H](O)[C@H](O)[C@@H]1O.CC(=O)N[C@H]1[C@@H](OP(=O)([O-])OP(=O)([O-])OC[C@H]2O[C@@H](N3C=CC(=O)NC3=O)[C@H](O)[C@@H]2O)O[C@H](CO)[C@@H](O)[C@@H]1O>>CC(=O)N[C@H]1[C@@H](O[C@@H]2[C@H](O)[C@H](OP(=O)([O-])[O-])[C@@H](O)[C@H](O)[C@H]2O)O[C@H](CO)[C@@H](O)[C@@H]1O.O=C1C=CN([C@@H]2O[C@H](COP(=O)([O-])OP(=O)([O-])[O-])[C@@H](O)[C@H]2O)C(=O)N1.[H+]
Status: approved, chemically balanced.
Gene Ontology function: GO:0102710 D-inositol-3-phosphate glycosyltransferase activity
Cross-references: MetaCyc RXN-6501; KEGG R09634

Enzymes curated in Swiss-Prot (70 proteins, 69 organisms):
- Corynebacterium glutamicum (strain ATCC 13032 / DSM 20300 / JCM 1318 / BCRC 11384 / CCUG 27702 / LMG 3730 / NBRC 12168 / NCIMB 10025 / NRRL B-2784 / 534): mshA, D-inositol 3-phosphate glycosyltransferase (Q8NTA6; experimental; PMID:18390549)
- Mycolicibacterium smegmatis (strain ATCC 700084 / mc(2)155) (Mycobacterium smegmatis): mshA, D-inositol 3-phosphate glycosyltransferase (A0QQZ8; experimental; PMID:16940050)
- Acidothermus cellulolyticus (strain ATCC 43068 / DSM 8971 / 11B): mshA, D-inositol 3-phosphate glycosyltransferase (A0LQY9; by sequence model)
- Actinosynnema mirum (strain ATCC 29888 / DSM 43827 / JCM 3225 / NBRC 14064 / NCIMB 13271 / NRRL B-12336 / IMRU 3971 / 101): mshA, D-inositol 3-phosphate glycosyltransferase (C6WPK3; by sequence model)
- Arthrobacter sp. (strain FB24): mshA, D-inositol 3-phosphate glycosyltransferase (A0JZ09; by sequence model)
- Catenulispora acidiphila (strain DSM 44928 / JCM 14897 / NBRC 102108 / NRRL B-24433 / ID139908): mshA1, D-inositol 3-phosphate glycosyltransferase 1 (C7Q4Y6; by sequence model); mshA2, D-inositol 3-phosphate glycosyltransferase 2 (C7QKE8; by sequence model)
- Cellulomonas flavigena (strain ATCC 482 / DSM 20109 / BCRC 11376 / JCM 18109 / NBRC 3775 / NCIMB 8073 / NRS 134): mshA, D-inositol 3-phosphate glycosyltransferase (D5UJ42; by sequence model)
- Corynebacterium aurimucosum (strain ATCC 700975 / DSM 44827 / CIP 107346 / CN-1) (Corynebacterium nigricans): mshA, D-inositol 3-phosphate glycosyltransferase (C3PK12; by sequence model)
- Corynebacterium diphtheriae (strain ATCC 700971 / NCTC 13129 / Biotype gravis): mshA, D-inositol 3-phosphate glycosyltransferase (Q6NJL3; by sequence model)
- Corynebacterium efficiens (strain DSM 44549 / YS-314 / AJ 12310 / JCM 11189 / NBRC 100395): mshA, D-inositol 3-phosphate glycosyltransferase (Q8FSH1; by sequence model)
- Corynebacterium glutamicum (strain R): mshA, D-inositol 3-phosphate glycosyltransferase (A4QB40; by sequence model)
- Corynebacterium jeikeium (strain K411): mshA, D-inositol 3-phosphate glycosyltransferase (Q4JSW2; by sequence model)
- Corynebacterium kroppenstedtii (strain DSM 44385 / JCM 11950 / CIP 105744 / CCUG 35717): mshA, D-inositol 3-phosphate glycosyltransferase (C4LLD6; by sequence model)
- Corynebacterium urealyticum (strain ATCC 43042 / DSM 7109): mshA, D-inositol 3-phosphate glycosyltransferase (B1VEI4; by sequence model)
- Frankia alni (strain DSM 45986 / CECT 9034 / ACN14a): mshA, D-inositol 3-phosphate glycosyltransferase (Q0RS49; by sequence model)
- Frankia casuarinae (strain DSM 45818 / CECT 9043 / HFP020203 / CcI3): mshA, D-inositol 3-phosphate glycosyltransferase (Q2JFV0; by sequence model)
- Geodermatophilus obscurus (strain ATCC 25078 / DSM 43160 / JCM 3152 / CCUG 61914 / KCC A-0152 / KCTC 9177 / NBRC 13315 / NRRL B-3577 / G-20): mshA, D-inositol 3-phosphate glycosyltransferase (D2S4K7; by sequence model)
- Gordonia bronchialis (strain ATCC 25592 / DSM 43247 / BCRC 13721 / JCM 3198 / KCTC 3076 / NBRC 16047 / NCTC 10667) (Rhodococcus bronchialis): mshA, D-inositol 3-phosphate glycosyltransferase (D0L476; by sequence model)
- Jonesia denitrificans (strain ATCC 14870 / DSM 20603 / BCRC 15368 / CIP 55.134 / JCM 11481 / NBRC 15587 / NCTC 10816 / Prevot 55134) (Listeria denitrificans): mshA, D-inositol 3-phosphate glycosyltransferase (C7R101; by sequence model)
- Kineococcus radiotolerans (strain ATCC BAA-149 / DSM 14245 / SRS30216): mshA, D-inositol 3-phosphate glycosyltransferase (A6W6D9; by sequence model)
- Kribbella flavida (strain DSM 17836 / JCM 10339 / NBRC 14399): mshA, D-inositol 3-phosphate glycosyltransferase (D2Q1C4; by sequence model)
- Mycobacterium avium (strain 104): mshA, D-inositol 3-phosphate glycosyltransferase (A0QLK5; by sequence model)
- Mycobacterium bovis (strain ATCC BAA-935 / AF2122/97): mshA, D-inositol 3-phosphate glycosyltransferase (P64708)
- Mycobacterium bovis (strain BCG / Pasteur 1173P2): mshA, D-inositol 3-phosphate glycosyltransferase (A1KFW0; by sequence model)
- Mycobacterium bovis (strain BCG / Tokyo 172 / ATCC 35737 / TMC 1019): mshA, D-inositol 3-phosphate glycosyltransferase (C1AKG4; by sequence model)
- Mycobacterium leprae (strain Br4923): mshA, D-inositol 3-phosphate glycosyltransferase (B8ZT88; by sequence model)
- Mycobacterium leprae (strain TN): mshA, D-inositol 3-phosphate glycosyltransferase (P54138)
- Mycobacterium marinum (strain ATCC BAA-535 / M): mshA, D-inositol 3-phosphate glycosyltransferase (B2HQV2; by sequence model)
- Mycobacterium sp. (strain JLS): mshA, D-inositol 3-phosphate glycosyltransferase (A3PU84; by sequence model)
- Mycobacterium sp. (strain KMS): mshA, D-inositol 3-phosphate glycosyltransferase (A1UAM8; by sequence model)
- Mycobacterium sp. (strain MCS): mshA, D-inositol 3-phosphate glycosyltransferase (Q1BEA6; by sequence model)
- Mycobacterium tuberculosis (strain ATCC 25177 / H37Ra): mshA, D-inositol 3-phosphate glycosyltransferase (A5TZL4; by sequence model)
- Mycobacterium tuberculosis (strain ATCC 25618 / H37Rv): mshA, D-inositol 3-phosphate glycosyltransferase (P9WMY7; by sequence model)
- Mycobacterium tuberculosis (strain CDC 1551 / Oshkosh): mshA, D-inositol 3-phosphate glycosyltransferase (P9WMY6)
- Mycobacterium tuberculosis (strain F11): mshA, D-inositol 3-phosphate glycosyltransferase (A5WJJ8; by sequence model)
- Mycobacterium tuberculosis (strain KZN 1435 / MDR): mshA, D-inositol 3-phosphate glycosyltransferase (C6DT68; by sequence model)
- Mycobacterium ulcerans (strain Agy99): mshA, D-inositol 3-phosphate glycosyltransferase (A0PVZ1; by sequence model)
- Mycobacteroides abscessus (strain ATCC 19977 / DSM 44196 / CCUG 20993 / CIP 104536 / JCM 13569 / NCTC 13031 / TMC 1543 / L948) (Mycobacterium abscessus): mshA, D-inositol 3-phosphate glycosyltransferase (B1MHQ0; by sequence model)
- Mycolicibacterium gilvum (strain PYR-GCK) (Mycobacterium gilvum (strain PYR-GCK)): mshA, D-inositol 3-phosphate glycosyltransferase (A4T324; by sequence model)
- Mycolicibacterium paratuberculosis (strain ATCC BAA-968 / K-10) (Mycobacterium paratuberculosis): mshA, D-inositol 3-phosphate glycosyltransferase (Q73SU4; by sequence model)
- Mycolicibacterium vanbaalenii (strain DSM 7251 / JCM 13017 / BCRC 16820 / KCTC 9966 / NRRL B-24157 / PYR-1) (Mycobacterium vanbaalenii): mshA, D-inositol 3-phosphate glycosyltransferase (A1T3B5; by sequence model)
- Nakamurella multipartita (strain ATCC 700099 / DSM 44233 / CIP 104796 / JCM 9543 / NBRC 105858 / Y-104) (Microsphaera multipartita): mshA, D-inositol 3-phosphate glycosyltransferase (C8XA09; by sequence model)
- Nocardia farcinica (strain IFM 10152): mshA, D-inositol 3-phosphate glycosyltransferase (Q5YP47; by sequence model)
- Nocardioides sp. (strain ATCC BAA-499 / JS614): mshA, D-inositol 3-phosphate glycosyltransferase (A1SP12; by sequence model)
- Nocardiopsis dassonvillei (strain ATCC 23218 / DSM 43111 / CIP 107115 / JCM 7437 / KCTC 9190 / NBRC 14626 / NCTC 10488 / NRRL B-5397 / IMRU 509) (Actinomadura dassonvillei): mshA, D-inositol 3-phosphate glycosyltransferase (D7AW65; by sequence model)
- Paenarthrobacter aurescens (strain TC1): mshA, D-inositol 3-phosphate glycosyltransferase (A1R8N8; by sequence model)
- Parafrankia sp. (strain EAN1pec): mshA, D-inositol 3-phosphate glycosyltransferase (A8LDJ8; by sequence model)
- Pseudarthrobacter chlorophenolicus (strain ATCC 700700 / DSM 12829 / CIP 107037 / JCM 12360 / KCTC 9906 / NCIMB 13794 / A6) (Arthrobacter chlorophenolicus): mshA, D-inositol 3-phosphate glycosyltransferase (B8HCF8; by sequence model)
- Rhodococcus erythropolis (strain PR4 / NBRC 100887): mshA, D-inositol 3-phosphate glycosyltransferase (C0ZUT0; by sequence model)
- Rhodococcus jostii (strain RHA1): mshA, D-inositol 3-phosphate glycosyltransferase (Q0SF06; by sequence model)
- Rhodococcus opacus (strain B4): mshA, D-inositol 3-phosphate glycosyltransferase (C1AZ64; by sequence model)
- Saccharomonospora viridis (strain ATCC 15386 / DSM 43017 / JCM 3036 / CCUG 5913 / NBRC 12207 / NCIMB 9602 / P101) (Thermoactinomyces viridis): mshA, D-inositol 3-phosphate glycosyltransferase (C7MSY6; by sequence model)
- Saccharopolyspora erythraea (strain ATCC 11635 / DSM 40517 / JCM 4748 / NBRC 13426 / NCIMB 8594 / NRRL 2338): mshA, D-inositol 3-phosphate glycosyltransferase (A4FQ08; by sequence model)
- Salinispora arenicola (strain CNS-205): mshA, D-inositol 3-phosphate glycosyltransferase (A8LZG1; by sequence model)
- Salinispora tropica (strain ATCC BAA-916 / DSM 44818 / JCM 13857 / NBRC 105044 / CNB-440): mshA, D-inositol 3-phosphate glycosyltransferase (A4X1R6; by sequence model)
- Sanguibacter keddieii (strain ATCC 51767 / DSM 10542 / NCFB 3025 / ST-74): mshA, D-inositol 3-phosphate glycosyltransferase (D1BD84; by sequence model)
- Segniliparus rotundus (strain ATCC BAA-972 / CDC 1076 / CIP 108378 / DSM 44985 / JCM 13578): mshA, D-inositol 3-phosphate glycosyltransferase (D6Z995; by sequence model)
- Stackebrandtia nassauensis (strain DSM 44728 / CIP 108903 / NRRL B-16338 / NBRC 102104 / LLR-40K-21): mshA, D-inositol 3-phosphate glycosyltransferase (D3Q051; by sequence model)
- Streptomyces avermitilis (strain ATCC 31267 / DSM 46492 / JCM 5070 / NBRC 14893 / NCIMB 12804 / NRRL 8165 / MA-4680): mshA, D-inositol 3-phosphate glycosyltransferase (Q82G92; by sequence model)
- Streptomyces bingchenggensis (strain BCW-1): mshA, D-inositol 3-phosphate glycosyltransferase (D7C367; by sequence model)
- Streptomyces coelicolor (strain ATCC BAA-471 / A3(2) / M145): mshA, D-inositol 3-phosphate glycosyltransferase (Q9FCG5; by sequence model)
- Streptomyces griseus subsp. griseus (strain JCM 4626 / CBS 651.72 / NBRC 13350 / KCC S-0626 / ISP 5235): mshA, D-inositol 3-phosphate glycosyltransferase (B1VS68; by sequence model)
- Streptomyces scabiei (strain 87.22): mshA, D-inositol 3-phosphate glycosyltransferase (C9ZH13; by sequence model)
- Streptosporangium roseum (strain ATCC 12428 / DSM 43021 / JCM 3005 / KCTC 9067 / NCIMB 10171 / NRRL 2505 / NI 9100): mshA, D-inositol 3-phosphate glycosyltransferase (D2B9F4; by sequence model)
- Thermobifida fusca (strain YX): mshA, D-inositol 3-phosphate glycosyltransferase (Q47KS6; by sequence model)
- Thermobispora bispora (strain ATCC 19993 / DSM 43833 / CBS 139.67 / JCM 10125 / KCTC 9307 / NBRC 14880 / R51): mshA, D-inositol 3-phosphate glycosyltransferase (D6Y4U7; by sequence model)
- Thermomonospora curvata (strain ATCC 19995 / DSM 43183 / JCM 3096 / KCTC 9072 / NBRC 15933 / NCIMB 10081 / Henssen B9): mshA, D-inositol 3-phosphate glycosyltransferase (D1A4Q3; by sequence model)
- Tsukamurella paurometabola (strain ATCC 8368 / DSM 20162 / CCUG 35730 / CIP 100753 / JCM 10117 / KCTC 9821 / NBRC 16120 / NCIMB 702349 / NCTC 13040) (Corynebacterium paurometabolum): mshA, D-inositol 3-phosphate glycosyltransferase (D5USX8; by sequence model)
- Xylanimonas cellulosilytica (strain DSM 15894 / JCM 12276 / CECT 5975 / KCTC 9989 / LMG 20990 / NBRC 107835 / XIL07): mshA, D-inositol 3-phosphate glycosyltransferase (D1BZ82; by sequence model)

Literature: PMID:18390549, PMID:16940050, PMID:12754249
